LAMA4 (laminin, alpha 4)
Signalling relations curated in SPIKE. Organism: Homo sapiens.

- Upstream: FOXM1 regulates (effect not stated) LAMA4 by transcription regulation [Kim 2005, PMID 15817462]
- Interacts with: TUBB2A (IP) [PMID 16169070]; TP53 (IP) [PMID 16169070, 16713569]; GAPDH (IP) [PMID 16169070, 16713569]; SUMO2 (Y2H) [PMID 17145710]; ATF7IP (Y2H) [PMID 15231748]; DAG1 [PMID 16709410]; CCR5 (Y2H) [PMID 17145710]; ZHX1 (IP) [PMID 16169070, 16713569]; APC (Y2H) [PMID 20936779]; PTN (IP) [PMID 16169070, 16713569]; COPS6 (IP) [PMID 16169070]; UBR1 (IP) [PMID 16169070]; MED31 (IP) [PMID 16169070]; BRD7 (IP) [PMID 16169070]; LRIF1 (Y2H) [PMID 16169070]; UNC119 (IP) [PMID 16169070]; EEF1A1 (IP) [PMID 16169070]; RIF1 (Y2H) [PMID 17145710]